Pathway: L-isoleucine biosynthesis
Organism: Syntrophobacter fumaroxidans (strain DSM 10017 / MPOB)

Class: Amino-acid biosynthesis

Sub-pathway: L-isoleucine from 2-oxobutanoate
Step 3 of 4: Dihydroxy-acid dehydratase, gene ilvD (Sfum_0356), UniProt A0LF54, EC 4.2.1.9
  (2R)-2,3-dihydroxy-3-methylbutanoate => 3-methyl-2-oxobutanoate + H2O [RHEA:24809]
  (2R,3R)-2,3-dihydroxy-3-methylpentanoate => (S)-3-methyl-2-oxopentanoate + H2O [RHEA:27694]
  Cofactors: [2Fe-2S] cluster, Mg(2+)
  Evidence for the pathway: by sequence model
